Relations of Homo sapiens BTBD17 in Comparative Toxicogenomics Database, through Pathway Commons
Pathway Commons computed the links between genes from records about chemicals. Many just mean that two genes share a chemical or a treatment in the cited papers.

BTBD17 has its expression controlled by FGF2 [PMID 37664457]; NOG [PMID 27188386].
BTBD17 is affected by 2-palmitoylglycerol [PMID 37199045]; N(alpha)-methyl-L-tryptophan [PMID 31054353]; acrylamide [PMID 32763439]; aldehyde [PMID 25014914]; benzo[a]pyrene [PMID 27901495]; butanal [PMID 26079696]; cadmium atom [PMID 31738976]; dorsomorphin [PMID 27188386]; pentanal [PMID 26079696]; propanal [PMID 26079696]; trichostatin A [PMID 24935251]; valproic acid [PMID 23179753, 26272509, 27188386, 28001369, 29154799].